Molybdopterin biosynthesis in Staphylococcus saprophyticus subsp. saprophyticus (strain ATCC 15305 / DSM 20229 / NCIMB 8711 / NCTC 7292 / S-41)

Class: Cofactor biosynthesis

Member: GTP 3',8-cyclase, gene moaA (SSP0645), UniProt Q49ZI6, EC 4.1.99.22
  GTP + AH2 + S-adenosyl-L-methionine = (8S)-3',8-cyclo-7,8-dihydroguanosine 5'-triphosphate + 5'-deoxyadenosine + L-methionine + A + H(+) [RHEA:49576]
  Cofactors: [4Fe-4S] cluster
  Function: Catalyzes the cyclization of GTP to (8S)-3',8-cyclo-7,8-dihydroguanosine 5'-triphosphate.
  Evidence for the pathway: by sequence model
Member: Cyclic pyranopterin monophosphate synthase, gene moaC (SSP0639), UniProt Q49ZJ2, EC 4.6.1.17
  (8S)-3',8-cyclo-7,8-dihydroguanosine 5'-triphosphate = cyclic pyranopterin phosphate + diphosphate [RHEA:49580]
  Function: Catalyzes the conversion of (8S)-3',8-cyclo-7,8-dihydroguanosine 5'-triphosphate to cyclic pyranopterin monophosphate (cPMP).
  Evidence for the pathway: by sequence model
